EC 1.14.19.59: tryptophan 6-halogenase (BRENDA)
Synonyms: sttH, Thal, ThdH

Protein:
- sttH (E9P162); Streptomyces toxytricini [Zeng 2011, Fraebel 2016, Shepherd 2016]
- thaL (A1E280); Streptomyces albogriseolus, Streptomyces albogriseolus MJ286-76F7 [Schnepel 2016, Seibold 2006, Milbredt 2014]

Reaction and mechanism:
- D-tryptophan + FADH2 + chloride + O2 + H+ = 6-chloro-D-tryptophan + FAD + 2 H2O ((1)); Streptomyces toxytricini [Zeng 2011]
- L-tryptophan + FADH2 + chloride + O2 + H+ = 6-chloro-L-tryptophan + FAD + 2 H2O ((1)); Streptomyces toxytricini [Zeng 2011]

Natural substrates and products:
- 7-chloro-L-tryptophan + FADH2 + chloride + O2 + H+ -> 6,7-dichloro-L-tryptophan + FAD + 2 H2O; Streptomyces toxytricini [Fraebel 2016]
- L-tryptophan + FADH2 + chloride + O2 + H+ -> 6-chloro-L-tryptophan + FAD + 2 H2O; Streptomyces toxytricini [Fraebel 2016, Shepherd 2016]

Substrates and products:
- enzyme catalyses the regioselective chlorination and bromination of L- and D-tryptophan. In vitro activity of the purified enzyme can only be shown in a two-component enzyme system consisting of the halogenase, a flavin reductase, NADH, FAD and halide ions; Streptomyces albogriseolus, Streptomyces albogriseolus MJ286-76F7 [Seibold 2006]
- 3-indolepropionate + FADH2 + chloride + O2 + H+ -> 6-chloro-3-indolepropionate + 5-chloro-3-indolepropionate + FAD + 2 H2O (57% conversion by the wild-type enzyme, 75% 5-chlorination is by mutant L460F/P461E/P462T in comparison to 90% 6-chlorination by the wild-type SttH); Streptomyces toxytricini [Shepherd 2016]
- 3-indolepropionic acid + chloride + O2 + H+ -> 6-chloro-3-indolepropionic acid + FAD + 2 H2O; Streptomyces toxytricini [Shepherd 2016]
- anthranilamide + FADH2 + chloride + O2 + H+ -> 5-chloro-anthranilamide + FAD + 2 H2O (43% conversion by the wild-type enzyme); Streptomyces toxytricini [Shepherd 2016]
- anthranilate + FADH2 + chloride + O2 + H+ -> 5-chloro-anthranilate + FAD + 2 H2O (1.1% conversion by the wild-type enzyme); Streptomyces toxytricini [Shepherd 2016]
- D-tryptophan + FADH2 + chloride + O2 + H+ -> 6-chloro-D-tryptophan + FAD + 2 H2O; Streptomyces albogriseolus, Streptomyces albogriseolus MJ286-76F7 [Seibold 2006]
- D-tryptophan + FADH2 + Cl- + O2 + H+ -> 6-chloro-D-tryptophan + FAD + 2 H2O; Streptomyces toxytricini [Zeng 2011]
- kynurenine + FADH2 + chloride + O2 + H+ -> 5-chloro-kynurenine + FAD + 2 H2O (79% conversion by the wild-type enzyme); Streptomyces toxytricini [Shepherd 2016]
- kynurenine + FADH2 + chloride + O2 + H+ -> 5-chloro-L-kynurenine + FAD + 2 H2O; Streptomyces toxytricini [Shepherd 2016]
- L-tryptophan + FADH2 + Br- + O2 + H+ -> 6-bromo-L-tryptophan + FAD + 2 H2O; Streptomyces toxytricini [Zeng 2011]
- L-tryptophan + FADH2 + bromide + O2 + H+ -> 6-bromo-L-tryptophan + FAD + 2 H2O; Streptomyces albogriseolus, Streptomyces albogriseolus MJ286-76F7 [Schnepel 2016, Seibold 2006]
- L-tryptophan + FADH2 + chloride + O2 + H+ -> 6-chloro-L-tryptophan + FAD + 2 H2O; Streptomyces albogriseolus, Streptomyces albogriseolus MJ286-76F7 [Seibold 2006]
- L-tryptophan + FADH2 + chloride + O2 + H+ -> 6-chloro-L-tryptophan + FAD + 2 H2O (97% conversion by the wild-type enzyme); Streptomyces toxytricini [Shepherd 2016]
- L-tryptophan + FADH2 + Cl- + O2 + H+ -> 6-chloro-L-tryptophan + FAD + 2 H2O; Streptomyces toxytricini [Zeng 2011]
- N-methyl-L-tryptophan + FADH2 + chloride + O2 + H+ -> 6-chloro-N-methyl-L-tryptophan + FAD + 2 H2O; Streptomyces toxytricini [Shepherd 2016]
- N-methyltryptophan + FADH2 + chloride + O2 + H+ -> 6-chloro-N-methyltryptophan + FAD + 2 H2O (68% conversion by the wild-type enzyme); Streptomyces toxytricini [Shepherd 2016]
- N-phenylanthranilate + FADH2 + chloride + O2 + H+ -> 5-chloro-N-phenylanthranilate + FAD + 2 H2O (20% conversion by the wild-type enzyme); Streptomyces toxytricini [Shepherd 2016]

Cofactors:
- FAD; Streptomyces toxytricini [Fraebel 2016, Shepherd 2016]

KM:
- 0.0008 mM for L-tryptophan (wild-type enzyme, pH and temperature not specified in the publication); Streptomyces toxytricini [Shepherd 2016]
- 0.021 mM for L-tryptophan (pH 6.0, 28°C); Streptomyces toxytricini [Zeng 2011]
- 0.11 mM for L-tryptophan (pH 7.2, 30°C); Streptomyces albogriseolus [Seibold 2006]
- 0.241 mM for kynurenine (wild-type enzyme, pH and temperature not specified in the publication); Streptomyces toxytricini [Shepherd 2016]
- 0.31 mM for D-tryptophan (pH 7.2, 30°C); Streptomyces albogriseolus [Seibold 2006]
- 1.075 mM for anthranilamide (wild-type enzyme, pH and temperature not specified in the publication); Streptomyces toxytricini [Shepherd 2016]
- 1.32 mM for bromide (pH 7.2, 30°C); Streptomyces albogriseolus [Seibold 2006]
- 2.98 mM for chloride (pH 7.2, 30°C); Streptomyces albogriseolus [Seibold 2006]

kcat:
- 0.0085 s-1 for kynurenine (wild-type enzyme, pH and temperature not specified in the publication); Streptomyces toxytricini [Shepherd 2016]
- 0.0108 s-1 for L-tryptophan (wild-type enzyme, pH and temperature not specified in the publication); Streptomyces toxytricini [Shepherd 2016]
- 0.02 s-1 for anthranilamide (wild-type enzyme, pH and temperature not specified in the publication); Streptomyces toxytricini [Shepherd 2016]
- 0.0255 s-1 for L-tryptophan (pH 6.0, 28°C); Streptomyces toxytricini [Zeng 2011]
- 0.047 s-1 for L-tryptophan (pH 7.2, 30°C); Streptomyces albogriseolus [Seibold 2006]

kcat/KM:
- 0.019 mM-1 s-1 for anthranilamide (wild-type enzyme, pH and temperature not specified in the publication); Streptomyces toxytricini [Shepherd 2016]
- 0.035 mM-1 s-1 for kynurenine (wild-type enzyme, pH and temperature not specified in the publication); Streptomyces toxytricini [Shepherd 2016]
- 1.2 mM-1 s-1 for L-tryptophan (pH 6.0, 28°C); Streptomyces toxytricini [Zeng 2011]
- 13.5 mM-1 s-1 for L-tryptophan (wild-type enzyme, pH and temperature not specified in the publication); Streptomyces toxytricini [Shepherd 2016]

Function:
- physiological function (the first step in thienodolin biosynthesis is catalyzed by a tryptophan 6-halogenase, and the last step is the formation of a carboxylic amide group catalyzed by an amidotransferase. Gene ThdH encodes tryptophan 6-halogenase, which catalyzes the regioselective chlorination of tryptophan to 6-chlorotryptophan. This flavin-dependent halogenase requires the participation of a flavin reductase, which is encoded by thdF. A gene deletion mutant of tryptophan 6-halogenase ThdH is not able to produce thienedolin); Streptomyces albogriseolus [Milbredt 2014]
- physiological function (transformation of the pyrrolnitrin producer Pseudomonas chlororaphis ACN with a plasmid containing the tryptophan 6-halogenase gene leads to the formation of the aminopyrrolnitrin derivative 3-(2'-amino-4'-chlorophenyl)pyrrole); Streptomyces albogriseolus [Seibold 2006]

Variants:
- K374R (thermostable tryptophan 6-halogenase mutant, increase in melting temperature by 10 degrees); Streptomyces albogriseolus [Schnepel 2016]
- L460F/P461E/P462T (mutant exhibits similar activity to the wild-type SttH, with tryptophan as a substrate, but produces 32% 5-chlorotryptophan and 68% 6-chlorotryptophan, whereas the wild-type SttH only produces the 6-chlorinated product. with substrate 3-indolepropionic acid, mutant gives 75% 5-chloro-3-indolepropionic acid); Streptomyces toxytricini [Shepherd 2016]
- L460F/P461E/P462T (site-directed, structure-guided mutagenesis, the mutant exhibit similar activity to the wild-type SttH, with tryptophan as a substrate, but shows a complete switch in regioselectivity compared to the wild-type enzyme without impacting on catalytic efficiency: 75% 5-chlorination is observed for the substrate 3-indolepropionate with the mutant in comparison to 90% 6-chlorination of 3-indolepropionate for the wild-type SttH. SttH is more like PyrH than PrnA, with insertions present in PyrH and SttH between residues SttH 155 and 167 and a deletion between SttH 457 and 464 compared with PrnA, the mutation, the only differences evident in the active-site region between the structures of PyrH and SttH are those of PyrH residues F451, E452 and T453 and SttH L460, P461 and P462. These residues are of particular interest because they are in close proximity to the active site in PyrH and SttH, and are positioned directly above the alpha-amino acid moiety of the substrate, tryptophan. Moreover, there isa loop insertion in PrnA in this region that is suggested to contribute to its regioselectivity. Each of these residues is mutated in SttH to the corresponding residue in PyrH, that is, L460F, P461E and P462T. Individually, each mutation reduces the relative activity of the enzyme with tryptophan, but does not have a significant effect on the observed regioselectivity, with 6-chlorotryptophan remaining the major product); Streptomyces toxytricini [Shepherd 2016]

Subunits:
- x * 59000, SDS-PAGE; Streptomyces toxytricini [Zeng 2011]
- x * 60000, SDS-PAGE; Streptomyces albogriseolus [Seibold 2006]

Molecular weight:
- 59000 Da (x * 59000, SDS-PAGE); Streptomyces toxytricini [Zeng 2011]

pH optimum:
- 6; Streptomyces toxytricini [Zeng 2011]

pH range:
- 5-7 (pH 5.0: about 75% of maximal activity, pH 7.0: about 70% of maximal activity); Streptomyces toxytricini [Zeng 2011]

Temperature optimum:
- 40 °C; Streptomyces toxytricini [Zeng 2011]

Temperature range:
- 35-45 °C (35°C: about 75% of maximal activity, 45°C: about 75% of maximal activity); Streptomyces toxytricini [Zeng 2011]
- 45 °C (wild-type, inactive above); Streptomyces albogriseolus [Schnepel 2016]
- 49 °C (mutant K374R, 99% of maximum activity); Streptomyces albogriseolus [Schnepel 2016]
- 56 °C (mutant K374R, 71% of maximum activity); Streptomyces albogriseolus [Schnepel 2016]

Thermal stability:
- 47 °C (melting temperature, wild-type); Streptomyces albogriseolus [Schnepel 2016]
- 57 °C (melting temperature, mutant K374R); Streptomyces albogriseolus [Schnepel 2016]

Cloning:
- expression in Pseudomonas fluorescens and Pseudomonas chlororaphis; Streptomyces albogriseolus [Seibold 2006]
- gene stth, functional recombinant expression of Yfp-tagged enzyme in Nicotianan benthamiana leaves via Agrobacterium tumefaciens strain EHA105 tranfection method under control of the CaMV 35S promoter leading to formation of 6-chlorotryptophan, coexpression with gene rebF from Lechevalieria aerocolonigenes, different genetic constructs, overview. Coexpression and concerted activity of Stth and tryptophan 7-halogenase RebH, EC 1.14.19.9, lead to formation of 6,7-halotryptophan; Streptomyces toxytricini [Fraebel 2016]
- His6-tagged enzyme is expressed in Escherichia coli RIL; Streptomyces toxytricini [Zeng 2011]

Application:
- analysis (development of a quantitative halogenase assay based on a Suzuki-Miyaura cross-coupling towards the formation of a fluorescent aryltryptophan and optimization for application in crude Escherichia coli lysate); Streptomyces albogriseolus [Schnepel 2016]

Names used:
- sttH; Streptomyces toxytricini [Zeng 2011, Fraebel 2016, Shepherd 2016]
- Thal; Streptomyces albogriseolus [Schnepel 2016]
- ThdH; Streptomyces albogriseolus [Milbredt 2014]

References:
[Zeng 2011] Zeng, J.; Zhan, J. Characterization of a tryptophan 6-halogenase from Streptomyces toxytricini (2011), Biotechnol. Lett., 33, 1607-1613.
[Schnepel 2016] Schnepel, C.; Minges, H.; Frese, M.; Sewald, N. A high-throughput fluorescence assay to determine the activity of tryptophan halogenases (2016), Angew. Chem. Int. Ed. Engl., 55, 14159-14163 .
[Seibold 2006] Seibold, C.; Schnerr, H.; Rumpf, J.; Kunzendorf, A.; Hatscher, C.; Wage, T.; Ernyei, A.; Dong, C.; Naismith, J.; van Pee, K. A flavin-dependent tryptophan 6-halogenase and its use in modification of pyrrolnitrin biosynthesis (2006), Biocatal. Biotransform., 24, 401-408 .
[Fraebel 2016] Fraebel, S.; Krischke, M.; Staniek, A.; Warzecha, H. Recombinant flavin-dependent halogenases are functional in tobacco chloroplasts without co-expression of flavin reductase genes (2016), Biotechnol. J., 11, 1586-1594 .
[Milbredt 2014] Milbredt, D.; Patallo, E.P.; van Pee, K.H. A tryptophan 6-halogenase and an amidotransferase are involved in thienodolin biosynthesis (2014), ChemBioChem, 15, 1011-1020 .
[Shepherd 2016] Shepherd, S.A.; Menon, B.R.; Fisk, H.; Struck, A.W.; Levy, C.; Leys, D.; Micklefield, J. A structure-guided switch in the regioselectivity of a tryptophan halogenase (2016), ChemBioChem, 17, 821-824 .